A drug

Properties:
  Formula: C20H17FO3S
  Exact mass: 356.0882
  Mol weight: 356.41

Efficacy:
  Analgesic, Anti-inflammatory, COX inhibitor

Targets:
  PTGS1 (COX1)
  PTGS2 (COX2)

Pathways of the targets:
  Arachidonic acid metabolism (hsa00590)

Class:
  Anti-inflammatory
  DG01504  Nonsteroidal anti-inflammatory drug (NSAID)
  DG01906  Anti-inflammatory drug, acetic acid derivatives

Name of this drug: Sulindac (JP18/USP/INN)
KEGG drug D00120
Also called: Clinoril (TN)

Classification:
  Anatomical Therapeutic Chemical (ATC) classification > M MUSCULO-SKELETAL SYSTEM > M01 ANTIINFLAMMATORY AND ANTIRHEUMATIC PRODUCTS > M01A ANTIINFLAMMATORY AND ANTIRHEUMATIC PRODUCTS, NON-STEROIDS > M01AB Acetic acid derivatives and related substances > M01AB02 Sulindac
  USP drug classification > Analgesics > Nonsteroidal Anti-inflammatory Drugs > Sulindac
  Drug groups > Anti-inflammatory > DG01504  Nonsteroidal anti-inflammatory drug (NSAID) > DG01906  Anti-inflammatory drug, acetic acid derivatives
  Drug classes > Anti-inflammatory > DG01504  Nonsteroidal anti-inflammatory drug (NSAID)
  Target-based classification of drugs > Enzymes > Oxidoreductases (EC1) > Prostaglandin synthase > PTGS1 (COX1)
  Target-based classification of drugs > Enzymes > Oxidoreductases (EC1) > Prostaglandin synthase > PTGS2 (COX2)
  Drugs listed in the Japanese Pharmacopoeia > Chemicals

Comment:
  Acetic acid derivative
  Same as: C01531
  ATC code: M01AB02
  Product: D00120<US>

Cross-references:
  CAS: 38194-50-2
  PubChem: 7847188
  LigandBox: D00120
  NIKKAJI: J3.501G
